Relations of Homo sapiens ZNF695 in Comparative Toxicogenomics Database, through Pathway Commons
Pathway Commons computed the links between genes from records about chemicals. Many just mean that two genes share a chemical or a treatment in the cited papers.

ZNF695 has its expression controlled by NOG [PMID 27188386].
ZNF695 is affected by 3-methylcholanthrene [PMID 20348232]; Aflatoxin B2 alpha [PMID 30157460]; aflatoxin B1 [PMID 30157460]; all-trans-retinoic acid [PMID 23724009]; benzo[a]pyrene [PMID 30157460]; benzo[e]pyrene [PMID 30157460]; calcitriol [PMID 21592394]; copper(II) sulfate [PMID 19549813]; dorsomorphin [PMID 27188386]; methapyrilene [PMID 30157460]; methylmercury chloride [PMID 28001369]; paracetamol [PMID 22230336]; perfluorononanoic acid [PMID 25812627]; perfluorooctanoic acid [PMID 25812627]; phenylmercury acetate [PMID 26272509, 27188386]; sunitinib [PMID 31533062]; testosterone [PMID 21592394].
ZNF695 is in a complex with AHR.